Organism: Homo sapiens
Category: Drug Action

Compounds and other labels in the diagram
Cefradine

Pathway: Cefradine Drug Metabolism Action Pathway (PW145381)